SS18: innate immunity interactions
Curated in InnateDB. Organism: Homo sapiens.

SS18 interacts with EGR1 (physical association; EGR1 dna). chromatin immunoprecipitation assay, epithelial cell, embryonic kidney cell line, PMID 18519690